Reaction: CO2 (MNXM13) + phosphatidylethanolamine dioctadec-11-enoyl (MNXM162770) = phosphatidylserine dioctadec-11-enoyl (MNXM92578)
Not balanced or not checked.
Compounds:
- CO2 (MNXM13; chebi:16526), CO2, charge 0, SMILES O=C=O
- phosphatidylethanolamine dioctadec-11-enoyl (MNXM162770; seedM:cpd15534)
- phosphatidylserine dioctadec-11-enoyl (MNXM92578; seedM:cpd15558)

The same reaction in each source database:
- ModelSEED: 2 H+ + phosphatidylserine dioctadec-11-enoyl = CO2 + phosphatidylethanolamine dioctadec-11-enoyl

Names: Phosphatidylserine decarboxylase (n-C18:1); PSD181; phosphatidylserine decarboxylase
EC numbers: 4.1.1.65 (phosphatidylserine decarboxylase)
Source identifiers: ModelSEED rxn09203
MetaNetX MNXR135984
